Equation: (6S)-5-methyl-5,6,7,8-tetrahydrofolate + L-homocysteine = (6S)-5,6,7,8-tetrahydrofolate + L-methionine
Left side:
- (6S)-5-methyl-5,6,7,8-tetrahydrofolate [(6S)-5-methyltetrahydrofolate(2−)]: CHEBI:18608; formula C20H23N7O6, charge -2; SMILES CN1c2c(nc(N)[nH]c2=O)NC[C@@H]1CNc1ccc(C(=O)N[C@@H](CCC(=O)[O-])C(=O)[O-])cc1
- L-homocysteine [L-homocysteine zwitterion]: CHEBI:58199; formula C4H9NO2S, charge 0; SMILES [NH3+][C@@H](CCS)C(=O)[O-]
Right side:
- (6S)-5,6,7,8-tetrahydrofolate [(6S)-5,6,7,8-tetrahydrofolate(2−)]: CHEBI:57453; formula C19H21N7O6, charge -2; SMILES Nc1nc2c(c(=O)[nH]1)N[C@@H](CNc1ccc(C(=O)N[C@@H](CCC(=O)[O-])C(=O)[O-])cc1)CN2
- L-methionine [L-methionine zwitterion]: CHEBI:57844; formula C5H11NO2S, charge 0; SMILES CSCC[C@H]([NH3+])C(=O)[O-]
Reaction SMILES (left to right): CN1C2=C(N=C(N)NC2=O)NC[C@@H]1CNC1=CC=C(C(=O)N[C@@H](CCC(=O)[O-])C(=O)[O-])C=C1.[NH3+][C@@H](CCS)C(=O)[O-]>>NC1=NC2=C(N[C@@H](CNC3=CC=C(C(=O)N[C@@H](CCC(=O)[O-])C(=O)[O-])C=C3)CN2)C(=O)N1.CSCC[C@H]([NH3+])C(=O)[O-]
Status: approved, chemically balanced.

Enzymes curated in Swiss-Prot (20 proteins, 20 organisms):
- Escherichia coli (strain K12): metH (P13009; experimental; PMID:8652590, PMID:9201956)
- Homo sapiens (Human): MTR (Q99707; physiological direction left-to-right; experimental; PMID:16769880, PMID:17288554)
- Rattus norvegicus (Rat): Mtr (Q9Z2Q4; physiological direction left-to-right; experimental; PMID:9219091, PMID:9972236)
- Aliivibrio fischeri (Vibrio fischeri): metH (Q9AJQ8)
- Aliivibrio fischeri (strain ATCC 700601 / ES114) (Vibrio fischeri): metH (Q5E814)
- Bos taurus (Bovine): MTR (Q4JIJ3; physiological direction left-to-right; by similarity)
- Caenorhabditis briggsae: metr-1 (A8XY95)
- Caenorhabditis elegans: metr-1 (Q09582)
- Dictyostelium discoideum (Social amoeba): mtr (Q54P92)
- Mus musculus (Mouse): Mtr (A6H5Y3; physiological direction left-to-right; by similarity)
- Mycobacterium leprae (strain TN): metH (Q49775)
- Mycobacterium tuberculosis (strain ATCC 25618 / H37Rv): metH (O33259)
- Pseudomonas aeruginosa (strain ATCC 15692 / DSM 22644 / CIP 104116 / JCM 14847 / LMG 12228 / 1C / PRS 101 / PAO1): metH (Q9I2Q2)
- Pseudomonas putida (Arthrobacter siderocapsulatus): metH (O33465)
- Salmonella typhimurium (strain LT2 / SGSC1412 / ATCC 700720): metH (P37586)
- Synechocystis sp. (strain ATCC 27184 / PCC 6803 / Kazusa): metH (Q55786)
- Vibrio cholerae serotype O1 (strain ATCC 39315 / El Tor Inaba N16961): metH (Q9KUW9)
- Vibrio parahaemolyticus serotype O3:K6 (strain RIMD 2210633): metH (Q87L95)
- Vibrio vulnificus (strain CMCP6): metH (Q8DCJ7)
- Vibrio vulnificus (strain YJ016): metH (Q7MHB1)

Literature: PMID:11731805, PMID:8652590, PMID:7712296, PMID:7992050, PMID:10978155, PMID:2407589, PMID:11076529

Enzyme classification: EC 2.1.1.13, methionine synthase
Gene Ontology function: GO:0008705 methionine synthase activity
Cross-references: EcoCyc HOMOCYSMETB12-RXN; MetaCyc HOMOCYSMETB12-RXN; M-CSA M0268; KEGG R00946
Rhea entry RHEA:11172.
